AAO2, aldehyde oxidase 2 (Arabidopsis thaliana)
===============================================

Lipid-related gene in the LIPID MAPS Proteome Database (LMP010500). Gene ID 823457. UniProt Q7G192.

Synonyms: aldehyde oxidase 2; ALDEHYDE OXIDASE 2; aldehyde oxidase 3; Aldehyde oxidase gamma; AO3; AOgamma; Arabidopsis thaliana aldehyde oxidase 2; Arabidopsis thaliana aldehyde oxidase 3; atAO-2; AtAO3
Alternate names: aldehyde oxidase 2
EC Number: 1.2.3.7
Summary: Encodes an aldehyde oxidase. AAO2 does not appear to act on abscisic aldehyde in vitro but it is possible that it may function in abscisic acid biosynthesis when the activity of At2g27150 (AAO3), the primary abscisic aldehyde oxidase, is lost.
Biophysicochemical Properties: Kinetic parameters: KM=57 uM for heptaldehyde {ECO:0000269 PubMed:10739959}; KM=7.7 uM for benzaldehyde {ECO:0000269 PubMed:10739959}; KM=0.33 uM for naphthaldehyde {ECO:0000269 PubMed:10739959}; KM=410 uM for cinnamaldehyde {ECO:0000269 PubMed:10739959}; Vmax=24 nmol/min/mg enzyme with heptaldehyde as substrate {ECO:0000269 PubMed:10739959}; Vmax=8.7 nmol/min/mg enzyme with benzaldehyde as substrate {ECO:0000269 PubMed:10739959}; Vmax=65 nmol/min/mg enzyme with naphthaldehyde as substrate {ECO:0000269 PubMed:10739959}; Vmax=20 nmol/min/mg enzyme with cinnamaldehyde as substrate {ECO:0000269 PubMed:10739959}; Note=Kinetic values were obtained with the AO-gamma dimer.; pH dependence: Optimum pH is 8. {ECO:0000269 PubMed:10739959}; Temperature dependence: Optimum temperature is 50 degrees Celsius. {ECO:0000269 PubMed:10739959};
Catalytic Activity: (Indol-3-yl)acetaldehyde + H(2)O + O(2) = (indol-3-yl)acetate + H(2)O(2). {ECO:0000269 PubMed:10423535}.
Cofactor: Name=FAD; Xref=ChEBI:CHEBI:57692; Evidence={ECO:0000250};
Cofactor: Name=Mo-molybdopterin; Xref=ChEBI:CHEBI:71302; Evidence={ECO:0000250}; Note=Binds 1 Mo-molybdopterin (Mo-MPT) cofactor per subunit. {ECO:0000250};
Cofactor: Name=[2Fe-2S] cluster; Xref=ChEBI:CHEBI:49601; Evidence={ECO:0000250}; Note=Binds 2 [2Fe-2S] clusters. {ECO:0000250};
Enzyme Regulation: Strongly inhibited by iodoacetate, potassium cyanide (KCN), 2-mercaptoethanol, dithiothreitol (DTT), p- chloromercuribenzoate, menadione and estradiol. Weakly inhibited by 4'-(9-acridinylamino)methanesulfon-m-anisidine (mAMSA) and tritonX-100. Not affected by allopurinol. {ECO:0000269 PubMed:10739959}.
Function: In higher plant aldehyde oxidases (AO) appear to be homo- and heterodimeric assemblies of AO subunits with probably different physiological functions. In vitro, AO-gamma uses heptaldehyde, benzaldehyde, naphthaldehyde and cinnamaldehyde as substrates; AO-beta uses indole-3-acetaldehyde (IAAld), indole-3- aldehyde (IAld) and naphtaldehyde; the AAO2-AAO3 dimer uses abscisic aldehyde.
Similarity: Belongs to the xanthine dehydrogenase family. {ECO:0000305}.
Similarity: Contains 1 2Fe-2S ferredoxin-type domain. {ECO:0000255 PROSITE-ProRule:PRU00465}.
Similarity: Contains 1 FAD-binding PCMH-type domain. {ECO:0000255 PROSITE-ProRule:PRU00718}.
Subcellular Location: Cytoplasm {ECO:0000305}.
Subunit: Aldehyde oxidases (AO) are homodimers and heterodimers of AO subunits. AO-beta is a AAO1-AAO2 heterodimer; AO-gamma is a AAO2 homodimer. AAO2 also forms a dimer with AAO3. {ECO:0000269 PubMed:10423535, ECO:0000269 PubMed:15064376}.
Tissue Specificity: Weakly expressed in roots, leaves and seedlings. In seedlings, mostly expressed in lower part of hypocotyls. Detectable in seeds and mature siliques at low levels. {ECO:0000269 PubMed:10972874, ECO:0000269 PubMed:15574845, ECO:0000269 PubMed:9489015, ECO:0000269 PubMed:9615466, ECO:0000269 PubMed:9655945}.
KEGG pathways: Tryptophan metabolism
BioCyc pathways: adenosine nucleotides degradation II; benzoate biosynthesis III (CoA-dependent, non-beta-oxidative); superpathway of purines degradation in plants
GO function: 2 iron, 2 sulfur cluster binding (IEA); UDP-N-acetylmuramate dehydrogenase activity (IEA); aldehyde oxidase activity (IDA); electron carrier activity (IEA); flavin adenine dinucleotide binding (IEA); iron ion binding (IEA)
GO process: abscisic acid biosynthetic process (IEA); auxin biosynthetic process (IEA)
GO component: cytosol (IDA); Findole-3-acetaldehyde oxidase activity (IEA)